# TCA Cycle (Ubiquinol-10) (SMP0001026, PW001010)

Organism: Escherichia coli
Category: Metabolite Pathway / Metabolic

## Steps
1. Water + Oxalacetic acid + Acetyl-CoA => Coenzyme A + Citric acid + Hydrogen Ion; enzyme: citrate synthase (gltA)
2. Citric acid => Water + cis-Aconitic acid; enzyme: Citrate hydro-lyase (acnB), Citrate hydro-lyase (cis-aconitate-forming) (acnA); EC 4.2.1.3
3. cis-Aconitic acid + Water => D-threo-Isocitric acid; enzyme: Citrate hydro-lyase (cis-aconitate-forming) (acnA), Citrate hydro-lyase (acnB)
4. NADP + D-threo-Isocitric acid => Oxoglutaric acid + Carbon dioxide + NADPH; enzyme: citrate dehydrogenase (icd); EC 1.1.1.42
5. Coenzyme A + Oxoglutaric acid + NAD => NADH + Succinyl-CoA + Carbon dioxide; enzyme: 2-oxoglutarate dehydrogenase (lpd, sucB, sucA); EC 1.2.4.2
6. Adenosine diphosphate + Succinyl-CoA + Phosphate => Coenzyme A + Succinic acid + Adenosine triphosphate; enzyme: succinyl-CoA synthetase (sucD, sucC); EC 6.2.1.5
7. Succinic acid + Ubiquinone-10 => Fumaric acid + Ubiquinol-10; enzyme: succinate:quinone oxidoreductase (sdhA, sdhB, sdhD, sdhC)
8. Water + Fumaric acid => L-Malic acid; enzyme: fumarase hydratase (fumC, fumB, fumA); EC 4.2.1.2
9. L-Malic acid + NAD => NADH + Hydrogen Ion + Oxalacetic acid; enzyme: malate dehydrogenase (mdh); EC 1.1.1.37
10. Quinone + L-Malic acid => Oxalacetic acid + Hydroquinone; enzyme: Malate:quinone oxidoreductase (mqo)

## Linked pathways
ornithine metabolism (SMP00813); glycolysis and pyruvate dehydrogenase (SMP00807); Aspartate metabolism (SMP00809)

## Proteins
Aconitate hydratase 1 (acnA, P25516); lipoamide dehydrogenase (lpd, P0A9P0); succinate dehydrogenase, FeS subunit (sdhB, P07014); Fumarate hydratase class I, anaerobic (fumB, P14407); succinate:quinone oxidoreductase, FAD binding protein (sdhA, P0AC41); succinate dehydrogenase fumarate reductase, membrane anchor subunit (sdhD, P0AC44); succinate dehydrogenase (sdhC, P69054); Dihydrolipoyllysine-residue succinyltransferase component of 2-oxoglutarate dehydrogenase complex (sucB, P0AFG6); 2-oxoglutarate dehydrogenase E1 component (sucA, P0AFG3); Succinyl-CoA ligase [ADP-forming] subunit alpha (sucD, P0AGE9); Succinyl-CoA ligase [ADP-forming] subunit beta (sucC, P0A836); Fumarate hydratase class I, aerobic (fumA, P0AC33); Isocitrate dehydrogenase [NADP] (icd, P08200); Fumarate hydratase class II (fumC, P05042); Malate:quinone oxidoreductase (mqo, P33940); Citrate synthase monomer (gltA, P0ABH7); Malate dehydrogenase (mdh, P61889); Aconitate hydratase 2 (acnB, P36683)

## Metabolites
Acetyl-CoA; Adenosine diphosphate; Adenosine triphosphate; Carbon dioxide; Citric acid; Coenzyme A; D-threo-Isocitric acid; Fumaric acid; Hydrogen Ion; Hydroquinone; L-Malic acid; NAD; NADH; NADP; NADPH; Oxalacetic acid; Oxoglutaric acid; Phosphate; Quinone; Succinic acid; Succinyl-CoA; Ubiquinol-10; Ubiquinone-10; Water; cis-Aconitic acid

## Description
The citric acid cycle (also named tricarboxylic acid (TCA) cycle or the Krebs cycle), is a collection of 9 enzyme-catalyzed chemical reactions that occur in all living cells undergoing aerobic respiration. The citric acid cycle itself was officially identified in 1937 by Hans Adolf Krebs, who received the Nobel Prize for this discovery in 1953. In eukaryotes, the citric acid cycle occurs in the mitochondria. In prokaryotes, the TCA cycle occurs in the cytoplasm. The TCA cycle starts with acetyl-CoA, which is the “fuel†for the entire cycle. This important molecule comes from the breakdown of glycogen (a stored form of glucose), fats, and many amino acids. At beginning, acetyl-CoA first transfers its 2-carbon acetyl group to the 4-carbon acceptor compound called oxaloacetate to form the 6-carbon compound (citrate) for which the cycle is named. The resulting citrate will have numbers of chemical transformations, whereby it loses one carboxyl group (leading to the 5-carbon compound called alpha-ketoglutarate) and then a second carboxyl group (leading to the 4-carbon compound called succinate). Succinate molecule is further oxidized to fumarate, then malate and finally oxaloacetate. The regeneration of the 4-carbon oxaloacetate, allows the TCA cycle to continue. Oxidation step generates energy that is transferring energy-rich electrons for NAD+ to form NADH in TCA cycle. Each acetyl group will generate 3 NADH in TCA cycle.

## References
PMID 13152052, PMID 3889909, PMID 3332995, PMID 9421904, PMID 1541275, PMID 9097039, PMID 8202364, PMID 9278503, PMID 16738553, PMID 9352899, PMID 3112144, PMID 8905232, PMID 6376123, PMID 6376124, PMID 6352260, PMID 3002435, PMID 9097040